UMP biosynthesis via de novo pathway in Teredinibacter turnerae (strain ATCC 39867 / T7901)

Class: Pyrimidine metabolism

Sub-pathway: (S)-dihydroorotate from bicarbonate
Step 1 of 3: Carbamoyl phosphate synthase small chain, gene carA (TERTU_3293), UniProt C5BQ30, EC 6.3.5.5
  hydrogencarbonate + L-glutamine + 2 ATP + H2O = carbamoyl phosphate + L-glutamate + 2 ADP + phosphate + 2 H(+) [RHEA:18633]
  L-glutamine + H2O = L-glutamate + NH4(+) [RHEA:15889]
  Function: Small subunit of the glutamine-dependent carbamoyl phosphate synthetase (CPSase). CPSase catalyzes the formation of carbamoyl phosphate from the ammonia moiety of glutamine, carbonate, and phosphate donated by ATP, constituting the first step of 2 biosynthetic pathways, one leading to arginine and/or urea and the other to pyrimidine nucleotides. The small subunit (glutamine amidotransferase) binds and cleaves glutamine to supply the large subunit with the substrate ammonia.
  Evidence for the pathway: by sequence model
Step 3 of 3: Dihydroorotase, gene pyrC (TERTU_3002), UniProt C5BNK6, EC 3.5.2.3
  (S)-dihydroorotate + H2O = N-carbamoyl-L-aspartate + H(+) [RHEA:24296]
  Cofactors: Zn(2+)
  Evidence for the pathway: by sequence model

Sub-pathway: orotate from (S)-dihydroorotate (quinone route)
Step 1 of 1: Dihydroorotate dehydrogenase (quinone), gene pyrD (TERTU_2427), UniProt C5BKZ2, EC 1.3.5.2
  (S)-dihydroorotate + a quinone = orotate + a quinol [RHEA:30187]
  Cofactors: FMN
  Location: Cell membrane; Peripheral membrane protein
  Evidence for the pathway: by sequence model

Sub-pathway: UMP from orotate
Step 1 of 2: Orotate phosphoribosyltransferase, gene pyrE (TERTU_0190), UniProt C5BLH1, EC 2.4.2.10
  orotidine 5'-phosphate + diphosphate = orotate + 5-phospho-alpha-D-ribose 1-diphosphate [RHEA:10380]
  Cofactors: Mg(2+)
  Function: Catalyzes the transfer of a ribosyl phosphate group from 5-phosphoribose 1-diphosphate to orotate, leading to the formation of orotidine monophosphate (OMP).
  Evidence for the pathway: by sequence model
Step 2 of 2: Orotidine 5'-phosphate decarboxylase, gene pyrF (TERTU_1389), UniProt C5BSJ7, EC 4.1.1.23
  orotidine 5'-phosphate + H(+) = UMP + CO2 [RHEA:11596]
  Function: Catalyzes the decarboxylation of orotidine 5'-monophosphate (OMP) to uridine 5'-monophosphate (UMP).
  Evidence for the pathway: by sequence model
